MNXR150196: reaction in the MetaNetX namespace

Reaction: glycine (MNXM29) + isonicotinate (MNXM5192) = Isonicotinylglycine (MNXM8768)
Not balanced or not checked.
Compounds:
- glycine (MNXM29; chebi:57305), C2H5NO2, charge 0, SMILES [NH3+]CC(=O)[O-]
- isonicotinate (MNXM5192; chebi:38186), C6H4NO2, charge -1, SMILES O=C([O-])C1=CC=NC=C1
- Isonicotinylglycine (MNXM8768; chebi:80617), C8H8N2O3, charge 0, SMILES O=C(O)CNC(=O)C1=CC=NC=C1

The same reaction in each source database:
- KEGG R08252: Isonicotinic acid + Glycine <=> Isonicotinylglycine
